A KEGG ortholog group

Reactions catalysed:
Capecitabine + H2O <=> 5'-Deoxy-5-fluorocytidine + 1-Pentanol + CO2 (R08220)
Irinotecan + H2O <=> SN-38 + 1,4'-Bipiperidine-1'-carboxylic acid (R08255)
NPC + H2O <=> SN-38 + 4-Amino-1-piperidinecarboxylic acid (R08258)

Pathways:
Drug metabolism - other enzymes (map00983)

Functional classification:
Enzymes > 3. Hydrolases > 3.1  Acting on ester bonds > 3.1.1  Carboxylic-ester hydrolases > 3.1.1.1  carboxylesterase
Enzymes > 3. Hydrolases > 3.1  Acting on ester bonds > 3.1.1  Carboxylic-ester hydrolases > 3.1.1.56  methylumbelliferyl-acetate deacetylase
Enzymes > 3. Hydrolases > 3.1  Acting on ester bonds > 3.1.1  Carboxylic-ester hydrolases > 3.1.1.84  cocaine esterase

This ortholog is carboxylesterase 2.
KEGG ortholog K03927
Symbol: CES2
EC: 3.1.1.1, 3.1.1.84, 3.1.1.56

Genes in model organisms:
Homo sapiens (human): CES2
Mus musculus (house mouse): Ces2b, Ces2c, Ces2e, Ces2h, Ces2g
Caenorhabditis elegans (nematode): cest-33
Rattus norvegicus (rat): Ces2, Ces2c, Ces2e, Ces2a, Ces2g, Ces2h, Ces2b, Ces2j, Ces2el1

Cross-references:
GO: 0004091 0047374
CAZy: CE10

References:
Pindel EV et al. Purification and cloning of a broad substrate specificity human liver carboxylesterase that catalyzes the hydrolysis of cocaine and heroin. J Biol Chem 272:14769-75 (1997) PMID:9169443
